Metabolomics and transcriptomics analyses of paeoniflorin biosynthesis and related pathways in P
Integrated metabolome and transcriptome analysis provides insights into anthocyanin biosynthesis in Portulaca oleracea. Mingzhao Zhu, et al. BMC Plant Biol. 2025;25(NA). PMC12752247, F7

Metabolomics and transcriptomics analyses of paeoniflorin biosynthesis and related pathways in P. oleracea. Upregulated metabolites are marked in purple, downregulated metabolites are marked in green; upregulated enzymes are marked in red; downregulated enzymes are marked in blue. Colored squares represent gene expression levels, with expression data log2-transformed. The purple and green circles indicate the fold-change in metabolite levels, reflecting the relative change between the red tissues and green tissues of P. oleracea, with the data log2-transformed. ANS: Anthocyanidin synthesis; C3H: p-Coumaroyl-CoA 3-hydroxylase; F3H: Flavanone 3-hydroxylase; F3’H: flavanone 3’-hydroxylase; OMT: O-methyltransferase; PAL: phenylalanine ammonia-lyase; 3-GT: anthocyanidin 3-O-glucosyltransferase; 4CL: 4-coumarate-CoA ligase; UGT: UDP-Glucosyltransferase
